Organism: Mus musculus
Source: PhosphoSitePlus regulatory sites

Modified sites with a known effect (2):
- K429 methylation: VGNSGCGkSTTVQLM | function: protein conformation | PMID 27864369
- K1072 methylation: VGSSGCGkSTVVQLL | function: protein conformation | PMID 27864369

Protein: Abcb1a (ATP-binding cassette, sub-family B member 1A)
Protein type: Cell adhesion; EC 3.6.3.44; Hydrolase; Membrane protein, integral; Membrane protein, multi-pass; Transporter; Transporter, ABC family
UniProt: P21447
